MNXR144584: UDP-glucose:beta-D-glucosyltransferase (acceptor-unspecific)

Reaction: UDP + D-Glucoside = UDP-alpha-D-glucose + ROH
Not balanced or not checked.
Compounds:
- UDP (MNXM1102128; chebi:58223), C9H11N2O12P2, charge -3, SMILES O=C1C=CN([C@@H]2O[C@H](COP(=O)([O-])OP(=O)([O-])[O-])[C@@H](O)[C@H]2O)C(=O)N1
- D-Glucoside (MNXM731053; seedM:cpd01240), C6H11O6*, charge 0, SMILES [*]OC1O[C@H](CO)[C@@H](O)[C@H](O)[C@H]1O
- UDP-alpha-D-glucose (MNXM1364019; chebi:58885), C15H22N2O17P2, charge -2, SMILES O=C1C=CN([C@@H]2O[C@H](COP(=O)([O-])OP(=O)([O-])O[C@H]3O[C@H](CO)[C@@H](O)[C@H](O)[C@H]3O)[C@@H](O)[C@H]2O)C(=O)N1
- ROH (MNXM162349; keggC:C01335), H4O*, charge 0, SMILES [H]O[*]([H])([H])[H]
EC numbers: 2.4.1.35 (phenol beta-glucosyltransferase)

The same reaction in each source database:
- ModelSEED rxn06402 (UDP-glucose:beta-D-glucosyltransferase (acceptor-unspecific); R03526; UDPglucose:phenol beta-D-glucosyltransferase): UDP-glucose + ROH = UDP + D-Glucoside
